Reaction: NADH + H+ + GDP-4-keto-3,6-dideoxy-D-mannose <-> GDP-L-colitose + NAD+ (SABIO-RK)

Yersinia pseudotuberculosis: enzyme. Source: Biosynthesis of colitose: expression, purification, and mechanistic characterization of GDP-4-keto-6-deoxy-D-mannose-3-dehydrase (ColD) and GDP-L-colitose synthase (ColC) (PMID 15610039).
  - GDP-4-keto-3,6-dideoxy-D-mannose + NADH + H+ => NAD+ + GDP-L-colitose; rate law Michaelis-Menten; recombinant; pH 7.5, 30 °C; Km(GDP-4-keto-3,6-dideoxy-D-mannose) 0.000139 ± 1.8e-05 M, concentration(NADH) 0.0001 M, concentration(GDP-4-keto-3,6-dideoxy-D-mannose) 1e-05 to 8e-05 M, concentration(unknown compound) 1.5e-06 M, Vmax 2.5e-10 ± 1.333e-10 M s^-1